An enzyme

This enzyme is atrochrysone synthase.
EC 4.1.1.131
Also called: TpcK; atrochrysone carboxylate decarboxylase

[Orthologs]
* atrochrysone synthase (tpcK, K28716)
